Pathway figure: Potential mechanisms of fluoxetine in the remission of AD
Paper: History and progress of hypotheses and clinical trials for Alzheimer’s disease. Pei-Pei Liu, et al. Signal Transduct Target Ther. 2019;4:29. PMC6799833, F7
Automatic matches of the figure's words to Homo sapiens gene names (unchecked): BDNF, APP, MECP2, SIN3A, HDAC1

Caption: The potential mechanisms of fluoxetine in the remission of AD. As a selective 5-HT reuptake inhibitor, fluoxetine can increase the extraneuronal concentration of 5-HT. 5-HT binds to the 5-HT4A receptor to promote neuronal dematuration through a Gs-mediated pathway. 5-HT binds to the 5-HT1A receptor, which is involved in BDNF-dependent neurogenesis through the Gi-mediated signaling pathway. After 5-HT stimulation, MeCP2 is phosphorylated at Ser421 through CaMKII-dependent signaling, and this promotes the dissociation of CREB from HDAC and then increases the expression of BDNF. BDNF activates downstream signaling pathways, including the MEK-ERK pathway, which might promote the activity of α-secretase, inhibit γ-secretase, and reduce the production of toxic amyloid Aβ. Moreover, the serotonylation of histone H3 at glutamine 5 (Q5) enhances the binding of H3K4me3 and TFIID and allows gene expression. Fluoxetine has been reported to bind and inhibit NMDA receptors directly, which can reduce the inhibition of α-secretase and thus prevent the production of Aβ. In addition, fluoxetine can bind to the endoplasmic reticulum protein sigma-1 receptor, which induces the dissociation of Bip from the sigma-1 receptor and promotes neuroprotection. 5-HT: serotonin; ER: endoplasmic reticulum
